2-nitrophenol
Rattus norvegicus, Comparative Toxicogenomics Database, MeSH C045573

Interactions in context:
- CYP1A1 protein affects the chemical synthesis of 2-nitrophenol (PMID 11409192)
- CYP2B6 protein affects the chemical synthesis of 2-nitrophenol (PMID 11409192)
- CYP2C11 protein results in increased oxidation of 2-nitrophenol (PMID 20027144)
- CYP2E1 protein affects the chemical synthesis of 2-nitrophenol (PMID 11409192)
- CYP2E1 protein results in increased oxidation of 2-nitrophenol (PMID 20027144)
